Ortholog: arginine transport system permease protein
KEGG ortholog K09999
Symbol: artQ

[Pathways]
- ABC transporters (map02010)

[Functional classification]
- KEGG Orthology (KO) > Brite Hierarchies > Protein families: signaling and cellular processes > Transporters
- Transporters > ABC transporters, prokaryotic type > Phosphate and amino acid transporters > Arginine transporter

[Genes in model organisms]
- Escherichia coli K-12 MG1655: artQ

[Cross-references]
- COG: COG4215
- TC: 3.A.1.3.3

[References]
- Walshaw DL et al. Distribution of a sub-class of bacterial ABC polar amino acid transporter and identification of an N-terminal region involved in solute specificity. FEBS Lett 414:397-401 (1997) PMID:9315727
- Wissenbach U et al. A third periplasmic transport system for L-arginine in Escherichia coli: molecular characterization of the artPIQMJ genes, arginine binding and transport. Mol Microbiol 17:675-86 (1995) PMID:8801422
